SynGO synapse annotation of Ablim1
GO-CAM causal activity model. Organism: Mus musculus.
Rationale: Ablim1 (Actin-binding LIM protein 1) was identified as a PSD95 (DLG4, here the bait protein) interaction partner through tandem affinity purification (TAP) proteomics (Fig. 3, Table 1). This was validated by western blot; pulldown of endogenous Ablim1 using an antibody yields PSD95.. Experimental description: Figure 1: "Generation of Tandem Affinity Purification (TAP)-tagged PSD-95 knockin mice" Ablim1 was detected by mass-spec, table 1, uniprot accession Q8K4G5 antibody: rabbit Ablim1 (Abnova)
Gene products: Ablim1

Annotated activities:
1. activity of Ablim1 [PMID 19455133]
   occurs in: postsynaptic density (part of forebrain) [PMID 19455133]